(GlcN)2 (Kdo)2 (Lgro-manHep)2 (P)1
KEGG glycan G13208

[Properties]
* Mass: 1245
* Composition: (GlcN)2 (Kdo)2 (Lgro-manHep)2 (P)1
